EC 2.1.1.33: tRNA (guanine46-N7)-methyltransferase (BRENDA)
Reaction: S-adenosyl-L-methionine + guanine46 in tRNA = S-adenosyl-L-homocysteine + N7-methylguanine46 in tRNA
Class: Transferases > Transferring one-carbon groups > Methyltransferases
Synonyms: 7-methylguanine transfer ribonucleate methylase, m7G-methyltransferase, m7G46 methyltransferase Trm8p/Trm82p, methyltransferase like 1, methyltransferase, transfer ribonucleate guanine 7-, METTL1, N7-methylguanine methylase, transfer ribonucleate guanine 7-methyltransferase, transfer RNA (m7G46) methyltransferase, Trm8–Trm82 complex, TrmB, TrMet (m7G46), tRNA (m7G46) methyltransferase, tRNA guanine 7-methyltransferase

Björk, G.R.; Svensson, I. Studies on microbial RNA. Fractionation of tRNA methylases from Saccharomyces cerevisiae (1969), Eur. J. Biochem., 9, 207-215.
Organisms: Saccharomyces cerevisiae, Saccharomyces cerevisiae D84
Substrates and products: S-adenosyl-L-methionine + guanine46 in tRNA -> S-adenosyl-L-homocysteine + N7-methylguanine46 in tRNA (methyl group acceptor: methyl-deficient tRNA from E. coli) [Saccharomyces cerevisiae, Saccharomyces cerevisiae D84]
Cofactors: S-adenosyl-L-methionine [Saccharomyces cerevisiae]
Temperature optimum: 30 °C (assay at) [Saccharomyces cerevisiae]
Stability: freezing without antifreeze agents inactivates, 30% ethylene glycol at -20°C stabilizes [Saccharomyces cerevisiae]
Organic solvents: Ethylene glycol (30% stabilizes at -20°C) [Saccharomyces cerevisiae]

Hurwitz, J.; Gold, M.; Anders, M. The enzymatic methylation of ribonucleic acid and deoxyribonucleic acid. III. Purification of soluble ribonucleic acid-methylating enzymes (1964), J. Biol. Chem., 239, 3462-3473.
Organisms: Escherichia coli
Substrates and products: S-adenosyl-L-methionine + guanine46 in tRNA -> S-adenosyl-L-homocysteine + N7-methylguanine46 in tRNA (methyl group acceptor: methyl-deficient tRNA from E. coli)
Cofactors: S-adenosyl-L-methionine
Localisation: soluble
Temperature optimum: 38 °C (assay at)
Storage: 0°C, partially purified, 48 h, 15% loss of activity; 0°C, purified, 6 months, about 70% loss of activity
Purification: partial

Hurwitz, J.; Gold, M.; Anders, M. The enzymatic methylation of ribonucleic acid and deoxyribonucleic acid. IV. The properties of the soluble ribonucleic acid-methylating enzymes (1964), J. Biol. Chem., 239, 3474-3482.
Organisms: Escherichia coli
Substrates and products: not as methyl group acceptors: methyl-deficient DNA from E. coli, polyadenylic acid, polycytidylic acid, polyuridylic acid, polyinosinic acid, copolymers of adenylic acid and uridylic acid and of guanylic acid and cytidylic acid, tobacco mosaic viral RNA, turnip yellow mosaic viral RNA, RNA from bacteriophage f2, CMP, AMP, UMP, GMP, rRNA; S-adenosyl-L-methionine + guanine46 in methyl deficient tRNA from E. coli -> ?; S-adenosyl-L-methionine + guanine46 in tRNA => S-adenosyl-L-homocysteine + N7-methylguanine46 in tRNA (methyl group acceptor: methyl-deficient tRNA from E. coli); S-adenosyl-L-methionine + guanine46 in tRNA => S-adenosyl-L-homocysteine + N7-methylguanine46 in tRNA (highly specific for tRNA and S-adenosyl-L-methionine, cannot be replaced by methionine plus ATP, formaldehyde plus tetrahydrofolic acid, methylcobalamin and methyltetrahydrofolic acid); S-adenosyl-L-methionine + guanine46 in tRNA => S-adenosyl-L-homocysteine + N7-methylguanine46 in tRNA (extend of methylation is directly proportional to the amount of tRNA added, 0.19% of nucleotide residues are methylated)
Cofactors: S-adenosyl-L-methionine
Metals and ions: Ca2+ (activates); Mg2+ (in presence of Mg2+ 2fold increase of activity); Mn2+ (activates)
Activators (+): 2-mercaptoethanol (activates); not activated by spermine
Inhibitors (-): not inhibited by adenosine, L-homocysteine, snake venom phosphodiesterase; p-hydroxymercuribenzoate; S-adenosyl-L-homocysteine (product inhibition, reversed by S-adenosylmethionine); Spleen phosphodiesterase
KM: 0.016 mM for S-adenosyl-L-methionine; 0.21 mM for methyl deficient tRNA from E. coli
Localisation: soluble
pH optimum: 7.5-8 (dimethylglutarate buffer)

Cimino, F.; Traboni, C.; Colonna, A.; Izzo, P.; Salvatore, F. Purification and properties of several transfer RNA methyltransferases from S. typhimurium (1981), Mol. Cell. Biochem., 36, 95-104.
Organisms: Salmonella enterica subsp. enterica serovar Typhimurium
Protein: wild-type
Substrates and products: S-adenosyl-L-methionine + guanine46 in tRNA -> S-adenosyl-L-homocysteine + N7-methylguanine46 in tRNA
Cofactors: S-adenosyl-L-methionine
Molecular weight: 25000 Da (glycerol gradient centrifugation)

Colonna, A.; Ciliberto, G.; Santamaria, R.; Cimino, F.; Salvatore, F. Isolation and characterization of a tRNA(guanine-7-)-methyltransferase from Salmonella typhimurium (1983), Mol. Cell. Biochem., 52, 97-106.
Organisms: Salmonella enterica subsp. enterica serovar Typhimurium
Protein: wild-type
Natural substrates and products: S-adenosyl-L-methionine + guanine46 in tRNA -> S-adenosyl-L-homocysteine + N7-methylguanine46 in tRNA (tRNA modifying enzyme)
Substrates and products: S-adenosyl-L-methionine + guanine46 in tRNA -> S-adenosyl-L-homocysteine + N7-methylguanine46 in tRNA (methyl group acceptor: undermethylated tRNA); S-adenosyl-L-methionine + guanine46 in undermethylated tRNA -> ?
Cofactors: S-adenosyl-L-methionine
Metals and ions: Cations (mono- and divalent cations activate); Mg2+ (activates at 3 mM)
Activators (+): spermidine (activates at 5 mM); spermine (activates at 1 mM)
KM: 0.0034 mM for undermethylated tRNA; 0.053 mM for S-adenosyl-L-methionine
Subunits: monomer (1 * 25000-30000)

Dubois, E.G.; Weil, J.H. A 7-methylguanine tRNA methylase present in crown-gall cells but absent in normal Parthenocissus tricuspidata L. cells (1977), Plant Sci. Lett., 8, 385-394.
Organisms: Parthenocissus tricuspidata
Substrates and products: S-adenosyl-L-methionine + guanine46 in tRNA -> S-adenosyl-L-homocysteine + N7-methylguanine46 in tRNA (methyl group acceptor: yeast tRNA1Ala, methylates G located in the extra loop at position 46 from the 5 end of tRNA1Ala)
Cofactors: S-adenosyl-L-methionine

Dubois, E.G.; Dirheimer, G.; Weil, J.H. Characterization of an organelle-specific 7-methylguanine tRNA methylase in the chloroplasts and mitochondria of Phaseolus vulgaris (1975), Plant Sci. Lett., 5, 17-26.
Organisms: Phaseolus vulgaris
Substrates and products: S-adenosyl-L-methionine + guanine46 in tRNA -> S-adenosyl-L-homocysteine + N7-methylguanine46 in tRNA (methyl group acceptor: yeast tRNA1Ala, methylates G located in the extra loop at position 46 from the 5 end of tRNA1Ala)
Cofactors: S-adenosyl-L-methionine
Localisation: chloroplast; mitochondrion; organelle-specific enzyme, not in cytoplasm

Aschhoff, H.J.; Elten, H.; Arnold, H.H.; Mahal, G.; Kersten, W.; Kersten, H. 7-Methylguanine specific tRNA-methyltransferase from Escherichia coli (1976), Nucleic Acids Res., 3, 3109-3122.
Organisms: Escherichia coli, Escherichia coli MRE 600
Protein: 2 isoenzymes [Escherichia coli, Escherichia coli MRE 600]
Substrates and products: methyl group transfer at the polynucleotide level of tRNA, two m7G tRNA-methyltransferases with different specificities for the extra arm unpaired G in different tRNA species [Escherichia coli, Escherichia coli MRE 600]; S-adenosyl-L-methionine + guanine46 in tRNA -> S-adenosyl-L-homocysteine + N7-methylguanine46 in tRNA (methyl group acceptors: methyl-deficient bulk tRNA from E. coli K12met-rel-, tRNAfMet from Bacillus subtilis, formation of 0.8 mol N7-methylguanine residues per mol Bacillus subtilis tRNA, enzyme recognizes and methylates specifically the extra arm unpaired methyl-deficient guanylate residue) [Escherichia coli, Escherichia coli MRE 600]
Cofactors: S-adenosyl-L-methionine (serves usually as coenzyme) [Escherichia coli]
Specific activity: 3.95 µmol/min/mg (tRNAfMet from Bacillus subtilis) [Escherichia coli]
Localisation: soluble [Escherichia coli]
Molecular weight: 100000 Da (gel filtration, two m7G tRNA-methyltransferases with different specificities for the extra arm unpaired G in different tRNA species) [Escherichia coli]; 300000 Da (gel filtration, two m7G tRNA-methyltransferases with different specificities for the extra arm unpaired G in different tRNA species) [Escherichia coli]
Temperature optimum: 37 °C (assay at) [Escherichia coli]
Storage: -70°C, frozen in liquid nitrogen, at least several months, stable [Escherichia coli]
Purification: 1000fold purification by affinity chromatography on Escherichia coli tRNA Sepharose [Escherichia coli]

Paolella, G.; Ciliberto, G.; Traboni, C.; Cimino, F.; Salvatore, F. Effect of adenosylhomocysteine and other analog thioethers on a prokaryotic tRNA (guanine-7)-methyltransferase (1982), Arch. Biochem. Biophys., 219, 149-154.
Organisms: Salmonella enterica subsp. enterica serovar Typhimurium
Protein: wild-type strain TA 265
Reaction and mechanism: S-adenosyl-L-methionine + guanine46 in tRNA = S-adenosyl-L-homocysteine + N7-methylguanine46 in tRNA (mechanism)
Natural substrates and products: S-adenosyl-L-methionine + guanine46 in tRNA -> S-adenosyl-L-homocysteine + N7-methylguanine46 in tRNA (specific enzyme involved in the maturation of tRNA)
Substrates and products: S-adenosyl-L-methionine + guanine46 in tRNA -> S-adenosyl-L-homocysteine + N7-methylguanine46 in tRNA (methyl group acceptor: undermethylated tRNA from Salmonella typhimurium CS 14, NH2- and COOH-group of S-adenosyl-L-methionine as well as the length of hydrocarbon chain connecting them to the aromatic ring of adenosine, chirality at the alpha-C atom and NH2-group of adenosine are important for substrate binding to enzyme)
Cofactors: S-adenosyl-L-methionine
Activators (+): Methylthioinosine (activates at 0.05-0.2 mM); S-Inosylhomocysteine (activates at 0.05-0.2 mM)
Inhibitors (-): methylthioadenosine (competitive inhibitor); Methylthioinosine (weak competitive inhibitor, above 0.5 mM); not inhibited by butylthioadenosine, thioethanoladenosine, isobutylthioadenosine; S-Adenosyl-D-homocysteine (competitive inhibitor, L-enantiomer more potent than D-enantiomer by 2 orders of magnitude); S-adenosyl-DL-homocysteine (competitive inhibitor); S-adenosyl-L-cysteine (competitive inhibitor); S-adenosyl-L-homocysteine (potent competitive product inhibition, L-enantiomer more potent than D-enantiomer by 2 orders of magnitude); S-Inosylhomocysteine (weak competitive inhibitor, above 0.5 mM)
Ki: 0.008 mM for S-adenosyl-L-homocysteine; 0.064 mM for S-adenosyl-DLhomocysteine; 0.46 mM for methylthioadenosine; 0.55 mM for S-adenosyl-L-cysteine; 0.84 mM for S-Adenosyl-D-homocysteine
Stability: freezing inactivates
Purification: partial purification by phosphocellulose column

Alexandrov, A.; Martzen, M.R.; Phizicky, E.M. Two proteins that form a complex are required for 7-methylguanosine modification of yeast tRNA (2002), RNA, 8, 1253-1266.
Organisms: Homo sapiens, Saccharomyces cerevisiae
Protein: strains BY4743, 33523, 33899 and YM317 [Saccharomyces cerevisiae]
Natural substrates and products: S-adenosyl-L-methionine + guanine46 in tRNA -> S-adenosyl-L-homocysteine + N7-methylguanine46 in tRNA (complex of 2 proteins Trm8 and Trm82 is required for efficient m7G-methyltransferase activity in vitro and in vivo, tRNA site G46 is methylated in vivo) [Saccharomyces cerevisiae]
Substrates and products: complex of 2 proteins Trm8 and Trm82 is required for efficient m7G-methyltransferase activity in vitro and in vivo, but Trm82 is not an absolute requirement for activity in vitro, Trm8 may be the catalytically active subunit [Saccharomyces cerevisiae]; proteins METTL1 and WDR4 are required for m7G-methyltransferase activity [Homo sapiens]; S-adenosyl-L-methionine + guanine46 in tRNA -> S-adenosyl-L-homocysteine + N7-methylguanine46 in tRNA (methyl group acceptors: tRNACys, tRNATrp, tRNAPro, tRNAMet, tRNAMet-i and 2 of each tRNAPhe, tRNAVal and tRNALys, methylation at G46 in the extra loop) [Saccharomyces cerevisiae]; S-adenosyl-L-methionine + guanine46 in tRNA -> S-adenosyl-L-homocysteine + N7-methylguanine46 in tRNA (methyl group acceptor: yeast pre-tRNAPhe) [Homo sapiens, Saccharomyces cerevisiae]
Cofactors: S-adenosyl-L-methionine [Saccharomyces cerevisiae]
Variants: strains lacking either Trm8 or Trm82 yield extracts with no detectable enzyme activity, and have severely reduced m7G-modified tRNA in vivo [Saccharomyces cerevisiae]
Temperature optimum: 30 °C (assay at) [Saccharomyces cerevisiae]; 37 °C (assay at) [Homo sapiens]; 37 °C (30fold higher activity when assayed at 37°C than at 30°C) [Homo sapiens]
Cloning: coexpression of both METTL1 and WDR4 in Saccharomyces cerevisiae [Homo sapiens]; ORF YDL201w encodes Trm8 and ORF YDR165w encodes Trm82, both proteins form a complex with m7G-methyltransferase activity, Trm8 contains a binding domain for S-adenosyl-L-methionine: GXGXG, coexpression of Trm8/Trm82 in Escherichia coli BL21 Codon Plus (DE3) as His6-fusion proteins under control of the Ptac-promoter [Saccharomyces cerevisiae]
Purification: copurification of 2 proteins, Trm8 and Trm82 [Saccharomyces cerevisiae]

Matsumoto, K.; Toyooka, T.; Tomikawa, C.; Ochi, A.; Takano, Y.; Takayanagi, N.; Endo, Y.; Hori, H. RNA recognition mechanism of eukaryote tRNA (m(7)G46) methyltransferase (Trm8-Trm82 complex) (2007), FEBS Lett., 581, 1599-1604.
Organisms: Saccharomyces cerevisiae
Protein: TRM82 (Q03774), TRM8 (Q12009) (Q03774: subunit Trm82, Q2009: subunit Trm8)
Natural substrates and products: S-adenosyl-L-methionine + guanine46 in tRNA -> S-adenosyl-L-homocysteine + N7-methylguanine46 in tRNA
KM: 0.00025 mM for guanine46 in tRNA (pH 7.5, 30°C, tRNA variant with substitution of C48 by A); 0.00035 mM for guanine46 in tRNA (pH 7.5, 30°C, tRNA variant with disruption of tertiary base pairs between D- and T-arms); 0.0005 mM for guanine46 in tRNA (pH 7.5, 30°C, tRNA variant with disruption of C13-G22-G46 tertiary base pair); 0.0014 mM for guanine46 in tRNA (pH 7.5, 30°C, tRNA variant with deletion of the anticodon-arm); 0.0015 mM for guanine46 in tRNA (pH 7.5, 30°C, RNA); 0.0037 mM for guanine46 in tRNA (pH 7.5, 30°C, tRNA variant with deletion of the aminoacyl-stem)
Subunits: heterodimer (the enzyme contains two protein subunits: TRm8 and TRm82)
pH optimum: 7.5 (assay at)
Temperature optimum: 30 °C (assay at)
Names used: Trm8Trm82 complex; tRNA (m7G46) methyltransferase

Alexandrov, A.; Chernyakov, I.; Gu, W.; Hiley, S.L.; Hughes, T.R.; Grayhack, E.J.; Phizicky, E.M. Rapid tRNA decay can result from lack of nonessential modifications (2006), Mol. Cell, 21, 87-96.
Organisms: Saccharomyces cerevisiae
Protein: TRM82 (Q03774), TRM8 (Q12009) (Q03774: subunit Trm82, Q2009: subunit Trm8)
Function: malfunction (absence of m7G46 results in temperature-sensitive growth); physiological function (m7G46 methyltransferase Trm8p/Trm82p acts as a hub of synthetic interactions with several tRNA modification enzymes, resulting in temperature-sensitive growth)
Names used: m7G46 methyltransferase Trm8p/Trm82p

Zegers, I.; Gigot, D.; van Vliet, F.; Tricot, C.; Aymerich, S.; Bujnicki, J.M.; Kosinski, J.; Droogmans, L. Crystal structure of Bacillus subtilis TrmB, the tRNA (m7G46) methyltransferase (2006), Nucleic Acids Res., 34, 1925-1934.
Organisms: Bacillus subtilis
Protein: trmB (O34522)
Metals and ions: K+ (contains three potassium ions per asymmetric unit, one in the interface between monomers and one in a region involved in AdoMet binding in the homologous catechol O-MTase, bound to the main chain carbonyls of residues Asn115 and Gly46)
Variants: mutant strain, trmB gene inactivated by an insertion, shows normal growth
Subunits: dimer (crystallographic studies, gel filtration, dimeric both in crystal and in solution)
Crystal structure: by hanging drop method, at a resolution of 2.1 A, Rossmann-fold methyltransferase structure with the N-terminal helix folded on the opposite site of the catalytic domain
Cloning: expression in Escherichia coli
Names used: TrmB; tRNA (m7G46) methyltransferase

Tomikawa, C.; Hori, H. The core domain of Aquifex aeolicus tRNA (m7G46) methyltransferase has the methyl-transfer activity to tRNA (2006), Nucleic Acids Symp. Ser., 50, 245-246.
Organisms: Aquifex aeolicus
Protein: trmB (O66479)
Natural substrates and products: S-adenosyl-L-methionine + guanine46 in tRNA -> S-adenosyl-L-homocysteine + N7-methylguanine46 in tRNA
Function: physiological function (long C-terminal region of the thermophilic TrmB protein is involved in the protein stability but does not function in the RNA recognition)
Variants: Glu202Stop (is unstable to heat treatment as compared to the full-length wild-type enzyme, but has an enzymatic activity)
Names used: transfer RNA (m7G46) methyltransferase; TrmB; tRNA (m7G46) methyltransferase

Alexandrov, A.; Grayhack, E.J.; Phizicky, E.M. tRNA m7G methyltransferase Trm8p/Trm82p: evidence linking activity to a growth phenotype and implicating Trm82p in maintaining levels of active Trm8p (2005), RNA, 11, 821-830.
Organisms: Saccharomyces cerevisiae
Protein: TRM82 (Q03774), TRM8 (Q12009) (Q03774: subunit Trm82, Q2009: subunit Trm8)
Natural substrates and products: S-adenosyl-L-methionine + guanine46 in tRNA -> S-adenosyl-L-homocysteine + N7-methylguanine46 in tRNA
Function: physiological function (Trm8p is required for m7G modification. Trm82p is required to maintain cellular levels of Trm8p and to stabilize Trm8p in an active conformation)
Variants: strains lacking Trm8p/Trm82p tRNA m7G methyltransferase, are temperature-sensitive in synthetic media containing glycerol, trm82-delta strain shows reduced levels of Trm8p, but not of its mRNA, the growth phenotype of trm8 mutants correlates with lack of tRNA m7G methyltransferase activity in vitro and in vivo, bacterial Trm8p orthologs complement the trm8-delta trm82-delta growth phenotype and restore m7G-methyltransferase activity in vitro and in vivo

Liu, Q.; Gao, Y.; Yang, W.; Zhou, H.; Gao, Y.; Zhang, X.; Teng, M.; Niu, L. Crystallization and preliminary crystallographic analysis of tRNA (m7G46) methyltransferase from Escherichia coli (2008), Acta Crystallogr. Sect. F, F64, 743-745.
Organisms: Escherichia coli
Protein: trmB (P0A8I5) (strain K12)
Natural substrates and products: S-adenosyl-L-methionine + guanine46 in tRNA -> S-adenosyl-L-homocysteine + N7-methylguanine46 in tRNA
Subunits: x * 27307, calculated from sequence
Molecular weight: 27307 Da (x * 27307, calculated from sequence)
Crystal structure: a truncated protein lacking the first 32 residues of the N-terminus but with an additional His6 tag at the C-terminus is crystallized by hanging-drop vapour-diffusion method using 15% (w/v) PEG 3350 and 150 mM MgSO4, at 10°C
Names used: transfer RNA (m7G46) methyltransferase; TrmB (TrmB belongs to the Rossmann-fold methyltransferase family); tRNA (m7G46) methyltransferase

Matsumoto, K.; Tomikawa, C.; Toyooka, T.; Ochi, A.; Takano, Y.; Takayanagi, N.; Abe, M.; Endo, Y.; Hori, H. Production of yeast tRNA (m(7)G46) methyltransferase (Trm8-Trm82 complex) in a wheat germ cell-free translation system (2008), J. Biotechnol., 133, 453-460.
Organisms: Saccharomyces cerevisiae
Natural substrates and products: S-adenosyl-L-methionine + guanine46 in tRNA -> S-adenosyl-L-homocysteine + N7-methylguanine46 in tRNA
Subunits: dimer (1 * 33000 (subunit Trm8) + 1 * 50000 (subunit Trm82), association of the Trm8 and Trm82 subunits is translationally controlled in living cells, SDS-PAGE)
Molecular weight: 33000 Da (1 * 33000 (subunit Trm8) + 1 * 50000 (subunit Trm82), association of the Trm8 and Trm82 subunits is translationally controlled in living cells, SDS-PAGE); 50000 Da (1 * 33000 (subunit Trm8) + 1 * 50000 (subunit Trm82), association of the Trm8 and Trm82 subunits is translationally controlled in living cells, SDS-PAGE)
Temperature optimum: 30 °C (assay at)
Cloning: expressed in a wheat germ cell-free translation system, active Trm8-Trm82 heterodimer is only synthesized under conditions, in which both Trm8 and Trm82 mRNAs are cotranslated
Purification: Ni-NTA column chromatography, Sephadex G-25 gel filtration, ammonium sulfate precipitation, and DE52 column chromatography

Tomikawa, C.; Yokogawa, T.; Kanai, T.; Hori, H. N7-methylguanine at position 46 (m7G46) in tRNA from Thermus thermophilus is required for cell viability at high temperatures through a tRNA modification network (2010), Nucleic Acids Res., 38, 942-957.
Organisms: Thermus thermophilus
Protein: strain HB8
Natural substrates and products: S-adenosyl-L-methionine + guanine46 in tRNA -> S-adenosyl-L-homocysteine + N7-methylguanine46 in tRNA
Function: malfunction (protein synthesis in DELTAtrmB cells is depressed above 70°C. At 80°C, the DtrmB strain exhibits a severe growth defect); physiological function (the m7G46 modification catalyzed by TrmB may act as one of the key factors in tRNA modification network); physiological function (the m7G46 modification is required for cell viability at high temperatures via a tRNA modification network. The m7G46 modification induces nearly full modification of several modified nucleotides such as Gm18 and m1G37)
Cloning: expressed in Escherichia coli strain BL21 (DE3) Rosetta 2
Purification: partially purified by heat treatment and DE52 column chromatography
Names used: TrmB; TrMet (m7G46); tRNA (m7G46) methyltransferase

Okamoto, M.; Fujiwara, M.; Hori, M.; Okada, K.; Yazama, F.; Konishi, H.; Xiao, Y.; Qi, G.; Shimamoto, F.; Ota, T.; Temme, A.; Tatsuka, M. tRNA modifying enzymes, NSUN2 and METTL1, determine sensitivity to 5-fluorouracil in HeLa cells (2014), PLoS Genet., 10, e1004639.
Organisms: Homo sapiens
Cofactors: S-adenosyl-L-methionine
Function: evolution (nonessential tRNA modifications by methyltransferases are evolutionarily conserved and have been reported to stabilize mature tRNA molecules and prevent rapid tRNA decay. The tRNA modifying enzymes, NSUN2 and METTL1, are mammalian orthologues of yeast Trm4 and Trm8, which are required for protecting tRNA against tRNA decay); malfunction (combined knockdown of NSUN2, EC 2.1.1.203, and METTL1 in HeLa cells drastically potentiate sensitivity of cells to 5-fluorouracil, but does not affect cisplatin- and paclitaxel-induced cytotoxicity, synergistic effects of NSUN2 and METTL1 double knockdown, which causes rapid tRNA(ValAAC) degradation induced by destabilizing 5-fluorouracil); physiological function (Nonessential tRNA modifications by methyltransferases are evolutionarily conserved and have been reported to stabilize mature tRNA molecules and prevent rapid tRNA decay. The tRNA modifying enzyme METTL1 is a mammalian orthologues of yeast Trm8, which is required for protecting tRNA against tRNA decay)
Source tissue: HeLa cell; simultaneous overexpression of NSUN2, EC 2.1.1.203, and METTL1 is widely observed among human cancers
Post-translational modification: phosphoprotein (METTL1 is phosphorylated at Ser27 by Akt/protein kinase Balpha to inhibit its enzymatic activity)
Variants: combined knockdown of NSUN2, EC 2.1.1.203, and METTL1 in HeLa cells
Application: pharmacology (enzymes NSUN2 and METTL1 are implicated in 5-fluorouracil sensitivity in HeLa cells. Interfering with methylation of tRNAs might provide a promising rationale to improve 5-fluorouracil chemotherapy of cancer)
Names used: methyltransferase like 1; METTL1

BRENDA reference 757114
Organisms: Aquifex aeolicus
Protein: trmB (O66479)
Substrates and products: S-adenosyl-L-methionine + guanine46 in tRNAPhe -> S-adenosyl-L-homocysteine + N7-methylguanine46 in tRNAPhe (substrate tRNAPhe of Saccharomyces cerevisiae)
KM: 0.0004 mM for S-adenosyl-L-methionine (mutant D97A, 55°C, pH not specified in the publication); 0.0007 mM for S-adenosyl-L-methionine (wild-type, 55°C, pH not specified in the publication); 0.0008 mM for S-adenosyl-L-methionine (mutant D74A, 55°C, pH not specified in the publication); 0.001 mM for S-adenosyl-L-methionine (mutant T132S, 55°C, pH not specified in the publication); 0.0017 mM for S-adenosyl-L-methionine (mutant T132A, 55°C, pH not specified in the publication); 0.0025 mM for S-adenosyl-L-methionine (mutant H104A, 55°C, pH not specified in the publication); 0.0025 mM for S-adenosyl-L-methionine (mutant R107A, 55°C, pH not specified in the publication); 0.003 mM for S-adenosyl-L-methionine (mutant K101A, 55°C, pH not specified in the publication); 0.003 mM for S-adenosyl-L-methionine (mutant T132C, 55°C, pH not specified in the publication); 0.005 mM for S-adenosyl-L-methionine (mutant T165A, 55°C, pH not specified in the publication); 0.006 mM for S-adenosyl-L-methionine (mutant Y167F, 55°C, pH not specified in the publication); 0.007 mM for S-adenosyl-L-methionine (mutant E168A, 55°C, pH not specified in the publication); 0.007 mM for S-adenosyl-L-methionine (mutant E47A, 55°C, pH not specified in the publication); 0.0075 mM for S-adenosyl-L-methionine (mutant Y95A, 55°C, pH not specified in the publication); 0.01 mM for S-adenosyl-L-methionine (mutant R108A, 55°C, pH not specified in the publication); 0.019 mM for S-adenosyl-L-methionine (mutant Y167A, 55°C, pH not specified in the publication)
Function: physiological function (residues Glu47, Tyr95, Arg108, Thr165 and Tyr167 residues are important for AdoMet binding and Asp74, Asp97, and Thr132 are important for the methyltransfer reaction. During the reaction, the carboxyl group in Asp133 captures the proton of N-H in the guanine base. Thr132 may assist the interaction by formation of a hydrogen bond between the OH group in Thr132 and the O6 atom in the guanine base. Interactions between Thr132, Asp133 and tRNA decide the direction of the guanine base and the N7 atom in G46 causes the nucleophilic attack against the activated methyl group in the bound AdoMet)
Variants: D133A (complete loss of activity); D133N (complete loss of activity); D74A (21% of wild-type activity); D97A (21% of wild-type activity); E168A (100% of wild-type activity); E47A (0.4% of wild-type activity); H104A (140% of wild-type activity); K101A (36% of wild-type activity); R107A (140% of wild-type activity); R108A (2% of wild-type activity); T132A (70% of wild-type activity); T132C (18% of wild-type activity); T132S (27% of wild-type activity); T165A (7% of wild-type activity); Y167A (0.2% of wild-type activity); Y167F (12% of wild-type activity); Y95A (2% of wild-type activity)
Purification: purification method to remove contaminating RNA completely by using 6 M urea
Names used: TrmB

Thongdee, N.; Jaroensuk, J.; Atichartpongkul, S.; Chittrakanwong, J.; Chooyoung, K.; Srimahaeak, T.; Chaiyen, P.; Vattanaviboon, P.; Mongkolsuk, S.; Fuangthong, M. TrmB, a tRNA m7G46 methyltransferase, plays a role in hydrogen peroxide resistance and positively modulates the translation of katA and katB mRNAs in Pseudomonas aeruginosa (2019), Nucleic Acids Res., 47, 9271-9281 .
Organisms: Pseudomonas aeruginosa, Pseudomonas aeruginosa UCBPP-PA14
Protein: trmB (Q02U31) [Pseudomonas aeruginosa, Pseudomonas aeruginosa UCBPP-PA14]
Substrates and products: no substrates: tRNALeu/CAG, tRNALeu/GAG, and tRNASec(p)/UCA Pseudomonas aeruginosa ? no substrates: tRNALeu/CAG, tRNALeu/GAG, and tRNASec(p)/UCA; products: ? S-adenosyl-L-methionine + guanine46 in RNAAla/UGC Pseudomonas aeruginosa S-adenosyl-L-homocysteine + N7-methylguanine46 in RNAAla/UGC [Pseudomonas aeruginosa UCBPP-PA14]; S-adenosyl-L-methionine + guanine46 in RNAAla/UGC -> S-adenosyl-L-homocysteine + N7-methylguanine46 in RNAAla/UGC [Pseudomonas aeruginosa UCBPP-PA14]; S-adenosyl-L-methionine + guanine46 in RNAArg/ACG -> S-adenosyl-L-homocysteine + N7-methylguanine46 in RNAArg/ACG [Pseudomonas aeruginosa, Pseudomonas aeruginosa UCBPP-PA14]; S-adenosyl-L-methionine + guanine46 in RNAArg/CCG -> S-adenosyl-L-homocysteine + N7-methylguanine46 in RNAArg/CCG [Pseudomonas aeruginosa, Pseudomonas aeruginosa UCBPP-PA14]; S-adenosyl-L-methionine + guanine46 in RNAArg/CCU -> S-adenosyl-L-homocysteine + N7-methylguanine46 in RNAArg/CCU [Pseudomonas aeruginosa, Pseudomonas aeruginosa UCBPP-PA14]; S-adenosyl-L-methionine + guanine46 in RNAArg/UCU -> S-adenosyl-L-homocysteine + N7-methylguanine46 in RNAArg/UCU [Pseudomonas aeruginosa]; S-adenosyl-L-methionine + guanine46 in RNAAsn/GUU -> S-adenosyl-L-homocysteine + N7-methylguanine46 in RNAAsn/GUU [Pseudomonas aeruginosa]; S-adenosyl-L-methionine + guanine46 in RNAAsp/GUC -> S-adenosyl-L-homocysteine + N7-methylguanine46 in RNAAsp/GUC [Pseudomonas aeruginosa]; S-adenosyl-L-methionine + guanine46 in RNAGly/GCC -> S-adenosyl-L-homocysteine + N7-methylguanine46 in RNAGly/GCC [Pseudomonas aeruginosa]; S-adenosyl-L-methionine + guanine46 in RNAHis/GUG -> S-adenosyl-L-homocysteine + N7-methylguanine46 in RNAHis/GUG [Pseudomonas aeruginosa]; S-adenosyl-L-methionine + guanine46 in RNAIle/GAU -> S-adenosyl-L-homocysteine + N7-methylguanine46 in RNAIle/GAU [Pseudomonas aeruginosa]; S-adenosyl-L-methionine + guanine46 in RNALys/UUU -> S-adenosyl-L-homocysteine + N7-methylguanine46 in RNALys/UUU [Pseudomonas aeruginosa]; S-adenosyl-L-methionine + guanine46 in RNAThr/CGU -> S-adenosyl-L-homocysteine + N7-methylguanine46 in RNAThr/CGU [Pseudomonas aeruginosa]; S-adenosyl-L-methionine + guanine46 in RNAVal/GAC -> S-adenosyl-L-homocysteine + N7-methylguanine46 in RNAVal/GAC [Pseudomonas aeruginosa]; S-adenosyl-L-methionine + guanine46 in tRNAAla/GGC -> S-adenosyl-L-homocysteine + N7-methylguanine46 in tRNAAla/GGC [Pseudomonas aeruginosa]; S-adenosyl-L-methionine + guanine46 in tRNAMet/CAU -> S-adenosyl-L-homocysteine + N7-methylguanine46 in tRNAMet/CAU [Pseudomonas aeruginosa]; S-adenosyl-L-methionine + guanine46 in tRNAPhe/GAA -> S-adenosyl-L-homocysteine + N7-methylguanine46 in tRNAPhe/GAA [Pseudomonas aeruginosa]; S-adenosyl-L-methionine + guanine46 in tRNAPro/CGG -> S-adenosyl-L-homocysteine + N7-methylguanine46 in tRNAPro/CGG [Pseudomonas aeruginosa]; S-adenosyl-L-methionine + guanine46 in tRNAPro/GGG -> S-adenosyl-L-homocysteine + N7-methylguanine46 in tRNAPro/GGG [Pseudomonas aeruginosa]; S-adenosyl-L-methionine + guanine46 in tRNAPro/UGG -> S-adenosyl-L-homocysteine + N7-methylguanine46 in tRNAPro/UGG [Pseudomonas aeruginosa]; S-adenosyl-L-methionine + guanine46 in tRNAThr/GGU -> S-adenosyl-L-homocysteine + N7-methylguanine46 in tRNAThr/GGU [Pseudomonas aeruginosa]; S-adenosyl-L-methionine + guanine46 in tRNAThr/UGU -> S-adenosyl-L-homocysteine + N7-methylguanine46 in tRNAThr/UGU [Pseudomonas aeruginosa]; S-adenosyl-L-methionine + guanine46 in tRNATrp/CCA -> S-adenosyl-L-homocysteine + N7-methylguanine46 in tRNATrp/CCA [Pseudomonas aeruginosa]; S-adenosyl-L-methionine + guanine46 in tRNAVal/UAC -> S-adenosyl-L-homocysteine + N7-methylguanine46 in tRNAVal/UAC [Pseudomonas aeruginosa]
Function: physiological function the abundance of m7G in the tRNA extracted from trmB complemented strain is about 50% lower than the abundance of m7G extracted from the wild type strain. Pseudomonas aeruginosa shows a tRNA modification-mediated translational response to H2O2. Loss of TrmB has a strong negative effect on the translation of Phe- and Asp-enriched mRNAs. The TrmB-mediated m7G modification modulates the expression of the catalase genes KatA and KatB, which are enriched with Phe/Asp codons at the translational level. In response to H2O2 exposure, the level of m7G modification increases, consistent with the increased translation efficiency of Phe- and Asp-enriched mRNAs. Inactivation of TrmB leads to decreased KatA and KatB protein abundance and decreased catalase activity, resulting in H2O2-sensitive phenotype Pseudomonas aeruginosa [Pseudomonas aeruginosa]
Names used: PA14_05000 [Pseudomonas aeruginosa]